Protein: Adam17 (ADAM metallopeptidase domain 17)
Species: Rattus norvegicus
Database: PhosphoSitePlus regulatory sites
Protein type: EC 3.4.24.86; Membrane protein, integral; Motility/polarity/chemotaxis; Protease
UniProt: Q9Z1K9

Modified sites with a known effect (3):
- Y702 phosphorylation: DKKLDKQyESLSLFH | function: activity, induced; phosphorylation; enzymatic activity, induced | note: p38 is phosphorylated and activated due to TACE phosphorylation.; myogenesis activation, p38MAPK activation (phosphorylation), TNF-a release | PMID 23868980; 25371038
- T735 phosphorylation: KPFPAPQtPGRLQAL | function: enzymatic activity, induced | process: signaling pathway regulation | note: required for NGF-induced p75NTR cleavage; important for cell survival | PMID 21411748
- S811 phosphorylation: TRSEKAAsFKLQRQS | process: exocytosis, induced | PMID 25232008
